Possible Homo sapiens genes, matched automatically to the figure's text: CXCL13, PPBP, CXCL1, CXCL2, CXCL3, CXCL8, CXCL10, CLCN3, CXCL9, CXCL12, CXCL14, CCR5, CXCL6, PF4, CXCL5, CCL4, CXCL11

Caption: Tregs are recruited to the tumor microenvironment by chemokine and chemokine receptor signaling in a CCR5 dependent manner.
Paper: Role of Cyclooxygenase-2 Pathway in Creating an Immunosuppressive Microenvironment and in Initiation and Progression of Wilms' Tumor. Paramahamsa Maturu, et al. Neoplasia. 2017 Mar;19(3):237-249. PMC6197604, F9
Pathway figure: Tregs are recruited to the tumor microenvironment by chemokine and chemokine receptor signaling in a CCR5 dependent manner
